Lycopene biosynthesis in Oryza sativa subsp. japonica (Rice)

Class: Carotenoid biosynthesis

Member: 15-cis-phytoene desaturase, chloroplastic/chromoplastic, gene PDS (Os03g0184000), UniProt Q0DUI8, EC 1.3.5.5
  2 a plastoquinone + 15-cis-phytoene = 9,9',15-tri-cis-zeta-carotene + 2 a plastoquinol [RHEA:30287]
  a plastoquinone + 15-cis-phytoene = 15,9'-di-cis-phytofluene + a plastoquinol [RHEA:46152]
  15,9'-di-cis-phytofluene + a plastoquinone = 9,9',15-tri-cis-zeta-carotene + a plastoquinol [RHEA:46156]
  Cofactors: FAD
  Regulation: Inhibited by the herbicide norflurazon (NFZ).
  Location: Plastid, chloroplast. Plastid, chromoplast. Membrane; Peripheral membrane protein
  Function: Converts phytoene into zeta-carotene via the intermediary of phytofluene by the symmetrical introduction of two double bonds at the C-11 and C-11' positions of phytoene with a concomitant isomerization of two neighboring double bonds at the C9 and C9' positions from trans to cis.
